A drug

Properties:
- Formula: C19H24N2O. HCl
- Exact mass: 332.1655
- Mol weight: 332.87

Efficacy:
- Anti-emetic, Serotonin 5-HT3 receptor antagonist

Pathways of the targets:
- Serotonergic synapse (hsa04726)

Metabolism:
- Enzyme: CYP1A2, CYP2D6, CYP3A4

Class:
- Gastrointestinal agent
- DG01489  5-HT3-receptor antagonist
- DG01762  Antiemetic
- Metabolizing enzyme substrate
- DG01892  CYP1A2 substrate
- DG01644  CYP2D6 substrate
- DG01633  CYP3A/CYP3A4 substrate
- DG02913  CYP3A4 substrate

Name of this drug: Palonosetron hydrochloride (JAN/USP)
KEGG drug D05343
Also called: Aloxi (TN)

Products:
- PALONOSETRON (BluePoint Laboratories), PALONOSETRON (Dr.Reddy's Laboratories Limited), PALONOSETRON (Fresenius Kabi USA), PALONOSETRON (Fresenius Kabi USA), PALONOSETRON (NorthStar Rx LLC), PALONOSETRON HYDROCHLORIDE (Accord Healthcare), PALONOSETRON (Apotex Corp.), PALONOSETRON HYDROCHLORIDE (AuroMedics Pharma LLC), PALONOSETRON (BluePoint Laboratories), PALONOSETRON HYDROCHLORIDE (Cipla USA), PALONOSETRON HYDROCHLORIDE (Heritage Pharmaceuticals Inc. d/b/a Avet Pharmaceuticals), PALONOSETRON HYDROCHLORIDE (Hospira), PALONOSETRON HYDROCHLORIDE (Ingenus Pharmaceuticals), PALONOSETRON HYDROCHLORIDE (Mylan Institutional LLC), PALONOSETRON (Qilu Pharmaceutical), PALONOSETRON HYDROCHLORIDE (Sagent Pharmaceuticals), PALONOSETRON HYDROCHLORIDE (Sagent Pharmaceuticals), PALONOSETRON HYDROCHLORIDE (Sandoz), PALONOSETRON HYDROCHLORIDE (Sandoz), PALONOSETRON HYDROCHLORIDE (Teva Parenteral Medicines), PALONOSETRON HYDROCHLORIDE (Virtus Pharmaceuticals), PALONOSETRON HYDROCHLORIDE (Cipla USA)

Classification:
- Anatomical Therapeutic Chemical (ATC) classification > A ALIMENTARY TRACT AND METABOLISM > A04 ANTIEMETICS AND ANTINAUSEANTS > A04A ANTIEMETICS AND ANTINAUSEANTS > A04AA Serotonin (5HT3) antagonists > A04AA05 Palonosetron
- USP drug classification > Antiemetics > Emetogenic Therapy Adjuncts > Palonosetron
- Therapeutic category of drugs in Japan > 2  Agents affecting individual organs > 23  Digestive organ agents > 239  Miscellaneous > 2391  Antiemetics
- Drug groups > Gastrointestinal agent > DG01489  5-HT3-receptor antagonist > DG00064  Palonosetron
- Drug groups > Gastrointestinal agent > DG01762  Antiemetic > DG00064  Palonosetron
- Drug groups > Metabolizing enzyme substrate > DG01892  CYP1A2 substrate > DG00064  Palonosetron
- Drug groups > Metabolizing enzyme substrate > DG01644  CYP2D6 substrate > DG00064  Palonosetron
- Drug groups > Metabolizing enzyme substrate > DG01633  CYP3A/CYP3A4 substrate > DG02913  CYP3A4 substrate > DG00064  Palonosetron
- Target-based classification of drugs > Ion channels > Ligand-gated ion channels > Serotonin > HTR3
- New drug approvals in the USA [br08319.html] > New molecular entities and new therapeutic biological products
- New drug approvals in Europe [br08329.html] > European public assessment reports (EPAR) authorised medicine
- New drug approvals in Japan [br08318.html] > Drugs with new active ingredients
- New drug approvals in the USA, Europe and Japan [br08328.html] > Approval dates by FDA, EMA and PMDA
- Drug metabolizing enzymes and transporters [br08309.html] > Drug metabolizing enzymes
- Pharmacogenomic biomarkers [br08341.html] > Polymorphisms and mutations affecting drug response

Comment:
- Therapeutic category: 2391
- ATC code: A04AA05
- Chemical structure group: DG00064
- Product (DG00064): D05343<JP/US>

Cross-references:
- CAS: 135729-62-3
- PubChem: 47207029
- ChEBI: 85157
- LigandBox: D05343
